Data on one enzyme class from the literature (BRENDA)

Reaction and mechanism:
- pentalenolactone F + O2 + 2 reduced ferredoxin + 2 H+ = pentalenolactone + 2 oxidized ferredoxin + 2 H2O (molecular reaction mechanism, overview); Streptomyces arenae [Duan 2016]

Natural substrates and products:
- pentalenolactone F + O2 + NADPH + H+ -> pentalenolactone + NADP+ + H2O; Streptomyces exfoliatus, Streptomyces arenae, Streptomyces exfoliatus UC5319, Streptomyces arenae TUE469 [Zhu 2013]

Substrates and products:
- no activity with substrate analogue 6,7-dihydropentalenolactone, because the C1 carbocation is not anchimerically stabilized by the 6,7-double bond of pentalenolactone F. Enzyme-ligand interaction via three residues, F232, M77, and M81 that are unique to PntM and its orthologues and absent from essentially all other P450s; Streptomyces arenae [Duan 2016]
- pentalenolactone F + O2 + 2 reduced ferredoxin + 2 H+ -> pentalenolactone + 2 oxidized ferredoxin + 2 H2O (apparent ability of PntM to catalyze an exclusive carbocation-based oxidative rearrangement); Streptomyces arenae [Duan 2016]
- pentalenolactone F + O2 + 2 reduced ferredoxin + 2 H+ => pentalenolactone + 2 oxidized ferredoxin + 2 H2O; Streptomyces avermitilis, Streptomyces exfoliatus, Streptomyces arenae, Streptomyces exfoliatus UC5319, Streptomyces arenae TUE469 [Tetzlaff 2006, Zhu 2011]

Cofactors:
- cytochrome P-450; Streptomyces arenae [Duan 2016]
- Ferredoxin; Streptomyces arenae [Duan 2016]
- NADPH (required for activity); Streptomyces exfoliatus, Streptomyces arenae [Zhu 2011]

Metals and ions:
- Iron (Fe3+/Fe4+ during catalysis, a cytochrome P450 enzyme); Streptomyces arenae [Duan 2016]

KM:
- steady-state kinetics; Streptomyces arenae [Duan 2016]
- 0.012 mM for pentalenolactone F (recombinant mutant F232L, pH 8.0, 30°C); Streptomyces arenae [Duan 2016]
- 0.019 mM for pentalenolactone F (recombinant mutant M77S, pH 8.0, 30°C); Streptomyces arenae [Duan 2016]
- 0.019 mM for pentalenolactone F (recombinant mutant M81C, pH 8.0, 30°C); Streptomyces arenae [Duan 2016]
- 0.036 mM for pentalenolactone F (recombinant wild-type enzyme, pH 8.0, 30°C); Streptomyces arenae [Duan 2016]
- 0.037 mM for pentalenolactone F (recombinant mutant M81A, pH 8.0, 30°C); Streptomyces arenae [Duan 2016]
- 0.043 mM for pentalenolactone F (recombinant mutant F232A, pH 8.0, 30°C); Streptomyces arenae [Duan 2016]
- 0.28 mM for pentalenolactone F (recombinant mutant M81C-2-mercaptoethanol conjugate, pH 8.0, 30°C); Streptomyces arenae [Duan 2016]
- 0.34 mM for pentalenolactone F (at 30°C, pH not specified in the publication); Streptomyces exfoliatus [Zhu 2011]
- 0.43 mM for pentalenolactone F (at 30°C, pH not specified in the publication); Streptomyces arenae [Zhu 2011]

kcat:
- 0.000067 s-1 for pentalenolactone F (recombinant mutant M81A, pH 8.0, 30°C); Streptomyces arenae [Duan 2016]
- 0.00032 s-1 for pentalenolactone F (recombinant mutant M77S, pH 8.0, 30°C); Streptomyces arenae [Duan 2016]
- 0.00058 s-1 for pentalenolactone F (recombinant mutant F232A, pH 8.0, 30°C); Streptomyces arenae [Duan 2016]
- 0.00142 s-1 for pentalenolactone F (recombinant mutant M81C-2-mercaptoethanol conjugate, pH 8.0, 30°C); Streptomyces arenae [Duan 2016]
- 0.0015 s-1 for pentalenolactone F (recombinant mutant F232L, pH 8.0, 30°C); Streptomyces arenae [Duan 2016]
- 0.00153 s-1 for pentalenolactone F (recombinant mutant M81C, pH 8.0, 30°C); Streptomyces arenae [Duan 2016]
- 0.03 s-1 for pentalenolactone F (recombinant wild-type enzyme, pH 8.0, 30°C); Streptomyces arenae [Duan 2016]
- 10.5 s-1 for pentalenolactone F (at 30°C, pH not specified in the publication); Streptomyces exfoliatus [Zhu 2011]
- 8.8 s-1 for pentalenolactone F (at 30°C, pH not specified in the publication); Streptomyces arenae [Zhu 2011]

kcat/KM:
- 0.00027 mM-1 s-1 for pentalenolactone F (recombinant mutant M81A, pH 8.0, 30°C); Streptomyces arenae [Duan 2016]
- 0.0051 mM-1 s-1 for pentalenolactone F (recombinant mutant M81C-2-mercaptoethanol conjugate, pH 8.0, 30°C); Streptomyces arenae [Duan 2016]
- 0.013 mM-1 s-1 for pentalenolactone F (recombinant mutant F232A, pH 8.0, 30°C); Streptomyces arenae [Duan 2016]
- 0.017 mM-1 s-1 for pentalenolactone F (recombinant mutant M77S, pH 8.0, 30°C); Streptomyces arenae [Duan 2016]
- 0.081 mM-1 s-1 for pentalenolactone F (recombinant mutant M81C, pH 8.0, 30°C); Streptomyces arenae [Duan 2016]
- 0.125 mM-1 s-1 for pentalenolactone F (recombinant mutant F232L, pH 8.0, 30°C); Streptomyces arenae [Duan 2016]
- 0.83 mM-1 s-1 for pentalenolactone F (recombinant wild-type enzyme, pH 8.0, 30°C); Streptomyces arenae [Duan 2016]

Function:
- structure analysis of free enzyme and ligand bound enzyme, detailed overview. The topology of PntM undergoes minimal changes upon binding of ligands; Streptomyces arenae [Duan 2016]
- metabolism (the enzyme catalyzes the oxidative rearrangement in the final step of the sesquiterpenoid antibiotic pentalenolactone biosynthesis); Streptomyces arenae [Duan 2016]

Expression:
- up-regulated (transcription is activated by the PenR protein); Streptomyces exfoliatus [Zhu 2013]
- up-regulated (transcription is activated by the PntR protein); Streptomyces arenae [Zhu 2013]

Variants:
- F232A (site-directed mutagenesis, the mutant shows reduced activity compared to the wild-type enzyme); Streptomyces arenae [Duan 2016]
- F232G (site-directed mutagenesis, the mutant shows reduced activity compared to the wild-type enzyme); Streptomyces arenae [Duan 2016]
- F232H (site-directed mutagenesis, the mutant shows reduced activity compared to the wild-type enzyme); Streptomyces arenae [Duan 2016]
- F232L (site-directed mutagenesis, the mutant shows reduced activity compared to the wild-type enzyme); Streptomyces arenae [Duan 2016]
- F232Y (site-directed mutagenesis, the mutant shows reduced activity compared to the wild-type enzyme); Streptomyces arenae [Duan 2016]
- M77S (site-directed mutagenesis, the mutant shows reduced activity compared to the wild-type enzyme); Streptomyces arenae [Duan 2016]
- M81A (site-directed mutagenesis, the mutant shows highly reduced activity compared to the wild-type enzyme); Streptomyces arenae [Duan 2016]
- M81C (site-directed mutagenesis, the mutant shows reduced activity compared to the wild-type enzyme); Streptomyces arenae [Duan 2016]

Subunits:
- structure analysis of free enzyme and ligand bound enzyme, detailed overview; Streptomyces arenae [Duan 2016]
- monomer; Streptomyces exfoliatus, Streptomyces arenae [Zhu 2011]

pH optimum:
- 8 (assay at); Streptomyces arenae [Duan 2016]

Temperature optimum:
- 30 °C (assay at); Streptomyces arenae [Duan 2016]

Crystal structure:
- purified wild-type enzyme enzyme PntM substrate-free, and PntM with bound substrate pentalenolactone F, product pentalenolactone, and substrate analogue 6,7-dihydropentalenolactone, and recombinant PntM F232L, M77S, M81A, M81C, and M81C-BME mutants with bound pentalenolactone F, sitting drop vapor diffusion method, mixing of 0.001 ml of 16.8 mg/mL protein in 10 mM Tris-HCl, 15 mM NaCl, and 10% glycerol, with 0.001 ml of reservoir solution containing 1.2 M sodium citrate, 10% glycerol, and 100 mM bicine, pH 9.0, 15°C, followed by cross-microseeding technique, X-ray diffraction structure determination and analysis at 1.54 A and 2.06-2.12 A resolution, respectively, molecular replacement using the crystal structure of polyene macrolide epoxidase PimD, PDB ID 2X9P, as search model; Streptomyces arenae [Duan 2016]

Cloning:
- expressed in Escherichia coli BL21(DE3) cells; Streptomyces exfoliatus, Streptomyces arenae [Zhu 2011]
- gene CYP161C2 or pntM, recombinant expression of His6-tagged wild-type and mutant enzymes in Escherichia coli strain BL21; Streptomyces arenae [Duan 2016]

Purification:
- Ni2+-NTA resin column chromatography; Streptomyces exfoliatus, Streptomyces arenae [Zhu 2011]
- recombinant His6-tagged wild-type and mutant enzymes from Escherichia coli strain BL21 by nickel affinity chromatography, tag cleavage by thrombin, another step of nickel affinity chromatography, and gel filtration of the eluate, followed by ultrafiltration; Streptomyces arenae [Duan 2016]

Enzyme: EC 1.14.19.8: pentalenolactone synthase.
Synonyms: penM, pntM
MetaCyc pathways: pentalenolactone biosynthesis
Protein:
- Streptomyces avermitilis, Streptomyces arenae, Streptomyces arenae TUE469, Streptomyces exfoliatus, Streptomyces exfoliatus UC5319 [Tetzlaff 2006, Zhu 2011, Zhu 2013]
- pntM (E3VWI3); Streptomyces arenae [Duan 2016]
Names used:
- CYP161C2; Streptomyces arenae [Duan 2016]
- penM; Streptomyces exfoliatus [Zhu 2011, Zhu 2013]
- pntM; Streptomyces arenae [Zhu 2011, Zhu 2013, Duan 2016]

References:
[Tetzlaff 2006] Tetzlaff, C.N.; You, Z.; Cane, D.E.; Takamatsu, S.; Omura, S.; Ikeda, H. A gene cluster for biosynthesis of the sesquiterpenoid antibiotic pentalenolactone in Streptomyces avermitilis (2006), Biochemistry, 45, 6179-6186.
[Zhu 2011] Zhu, D.; Seo, M.J.; Ikeda, H.; Cane, D.E. Genome mining in Streptomyces. Discovery of an unprecedented P450-catalyzed oxidative rearrangement that is the final step in the biosynthesis of pentalenolactone (2011), J. Am. Chem. Soc., 133, 2128-2131.
[Zhu 2013] Zhu, D.; Wang, Y.; Zhang, M.; Ikeda, H.; Deng, Z.; Cane, D.E. Product-mediated regulation of pentalenolactone biosynthesis in Streptomyces species by the MarR/SlyA family activators PenR and PntR (2013), J. Bacteriol., 195, 1255-1266.
[Duan 2016] Duan, L.; Jogl, G.; Cane, D. The cytochrome P450-catalyzed oxidative rearrangement in the final step of pentalenolactone biosynthesis substrate structure determines mechanism (2016), J. Am. Chem. Soc., 138, 12678-12689 .